cpp1
Schizosaccharomyces pombe, Gene Ontology annotations (PomBase)

Regulator gene: SPAC17G6.04c, protein farnesyltransferase beta subunit Cpp1

Targets (1):
- ras1 (SPAC17H9.09c), GTPase Ras1: target of protein farnesyltransferase activity, direct assay, PMID 10617635
